Curated chemical-gene interactions, Comparative Toxicogenomics Database
Organism: Rattus norvegicus

The compound results in increased expression of mRNA:
- Abcc2 (PMID 11408547)

The compound results in increased expression of protein:
- Abcc2 (PMID 11408547)

Interactions in context:
- 666-15 compound promotes the reaction [[the compound results in increased abundance of Antimony] which results in decreased expression of BCL2 protein] (PMID 32920012)
- [the compound results in increased abundance of Antimony] which results in decreased expression of BCL2 protein (PMID 32920012)
- [the compound results in increased abundance of Antimony] which results in increased cleavage of CASP3 protein (PMID 32920012)
- 666-15 compound inhibits the reaction [[the compound results in increased abundance of Antimony] which results in increased expression of CCND1 protein] (PMID 34571074)
- [the compound results in increased abundance of Antimony] which results in increased expression of CCND1 protein (PMID 34571074)
- SB 203580 inhibits the reaction [[the compound results in increased abundance of Antimony] which results in increased expression of CCND1 protein] (PMID 34571074)
- U 0126 inhibits the reaction [[the compound results in increased abundance of Antimony] which results in increased expression of CCND1 protein] (PMID 34571074)
- [the compound results in increased abundance of Antimony] which results in increased phosphorylation of CREB1 protein (PMID 32920012, 34571074)
- pyrazolanthrone inhibits the reaction [[the compound results in increased abundance of Antimony] which results in increased phosphorylation of CREB1 protein] (PMID 32920012)
- SB 203580 inhibits the reaction [[the compound results in increased abundance of Antimony] which results in increased phosphorylation of CREB1 protein] (PMID 34571074)
- U 0126 inhibits the reaction [[the compound results in increased abundance of Antimony] which results in increased phosphorylation of CREB1 protein] (PMID 34571074)
- 666-15 compound inhibits the reaction [[the compound results in increased abundance of Antimony] which results in increased expression of GFAP protein] (PMID 34571074)
- [the compound results in increased abundance of Antimony] which results in increased expression of GFAP mRNA (PMID 34571074)
- [the compound results in increased abundance of Antimony] which results in increased expression of GFAP protein (PMID 34571074)
- SB 203580 inhibits the reaction [[the compound results in increased abundance of Antimony] which results in increased expression of GFAP mRNA] (PMID 34571074)
- SB 203580 inhibits the reaction [[the compound results in increased abundance of Antimony] which results in increased expression of GFAP protein] (PMID 34571074)
- U 0126 inhibits the reaction [[the compound results in increased abundance of Antimony] which results in increased expression of GFAP mRNA] (PMID 34571074)
- [the compound results in increased abundance of Antimony] which results in increased phosphorylation of MAPK1 protein (PMID 32920012, 34571074)
- [the compound results in increased abundance of Antimony] which results in increased phosphorylation of MAPK3 protein (PMID 32920012, 34571074)
- 666-15 compound inhibits the reaction [[the compound results in increased abundance of Antimony] which results in increased expression of NOS2 protein] (PMID 34571074)
- [the compound results in increased abundance of Antimony] which results in increased expression of NOS2 mRNA (PMID 34571074)
- [the compound results in increased abundance of Antimony] which results in increased expression of NOS2 protein (PMID 34571074)
- SB 203580 inhibits the reaction [[the compound results in increased abundance of Antimony] which results in increased expression of NOS2 mRNA] (PMID 34571074)
- SB 203580 inhibits the reaction [[the compound results in increased abundance of Antimony] which results in increased expression of NOS2 protein] (PMID 34571074)
- [the compound results in increased abundance of Antimony] which results in increased expression of PCNA protein (PMID 34571074)

Effects on cell and tissue processes:
- 666-15 compound promotes the reaction [[the compound results in increased abundance of Antimony] which results in increased apoptotic process], in PC12 Cells (PMID 32920012)
- [the compound results in increased abundance of Antimony] which results in increased apoptotic process, in PC12 Cells (PMID 32920012)
- [the compound results in increased abundance of Antimony] which results in decreased cellular metabolic process, in PC12 Cells (PMID 32920012)
- [the compound results in increased abundance of Antimony] which results in increased cellular metabolic process, in Neuroglia, Cell Line, Tumor (PMID 34571074)

Compound: Antimony Potassium Tartrate (MeSH D000966)
